Organism: Homo sapiens

Regulation collected from pathway and interaction resources:
1. PRKACA (cAMP-dependent protein kinase catalytic subunit alpha) activates [this gene product] [KEGG, PhosphoSite, SIGNOR, iPTMnet; PMID 20610737]
2. Signalling regulators without a cited paper, each inhibits [this gene product]: CAMK4 [KEGG]
3. AR (Androgen receptor) regulates transcription of [this gene product] [HTRIdb; PMID 20610535]
4. Phosphorylation at Thr15 by PRKACA [SIGNOR; PMID 20610737]
5. Phosphorylation at Thr16 by PRKACA [PhosphoSite]
6. Binding partners, no direction known: WDR3 [HPRD, SPIKE; PMID 16169070]

Intercellular roles and location: intracellular, receptor, transmembrane

Target: PDE10A
Identifier: Q9Y233
Protein name: cAMP and cAMP-inhibited cGMP 3',5'-cyclic phosphodiesterase 10A